Pathway figure: The metabolic pathway and relative levels of NFG, LFG, and LPG metabolites detected in the different guava leaf extract groups (0%, 0
Paper: Metabolomic Comparison of Guava (Psidium guajava L.) Leaf Extracts Fermented by Limosilactobacillus fermentum and Lactiplantibacillus plantarum and Their Antioxidant and Antiglycation Activities. Bo-Gyu Jun, et al. Nutrients. 2024 Mar;16(6). PMC10974377, F3

Caption: Schematic of the metabolic pathway and relative levels of NFG, LFG, and LPG metabolites detected in the different guava leaf extract groups (0%, 0.5%, and 2%). The metabolite pathways were adopted from the KEGG database and modified. The Y-axis of the graph represents peak areas of respective metabolites. Different letters indicate significant difference based on Duncan’s multiple-range test. Metabolites in green and orange font have relatively higher abundance when fermented by L. fermentum and L. plantarum, respectively (0%: 0% guava leaf group; 0.5%: 0.5% guava leaf group; 2%: 2% guava leaf group; : non-fermented (NFG); : fermented by L. fermentum (LFG); : fermented by L. plantarum (LPG))
